EC 5.4.99.43: 21S rRNA pseudouridine(2819) synthase

Reaction catalysed:
- uridine(2819) in 21S rRNA = pseudouridine(2819) in 21S rRNA
Comments:
- The enzyme specifically acts on uridine(2819) in 21S rRNA.
Class: Isomerases (EC 5.-.-.-) > Intramolecular transferases (EC 5.4.-.-) > Transferring other groups (EC 5.4.99.-)
Rhea reactions: uridine(2819) in 21S rRNA = pseudouridine(2819) in 21S rRNA (RHEA:42556)

Swiss-Prot proteins (6 in 6 organisms):
- Candida albicans (strain SC5314 / ATCC MYA-2876) (Yeast): PUS5 (Q5A0Y2)
- Candida glabrata (strain ATCC 2001 / BCRC 20586 / JCM 3761 / NBRC 0622 / NRRL Y-65 / CBS 138) (Yeast) (Nakaseomyces glabratus): PUS5 (Q6FS81)
- Debaryomyces hansenii (strain ATCC 36239 / CBS 767 / BCRC 21394 / JCM 1990 / NBRC 0083 / IGC 2968) (Yeast) (Torulaspora hansenii): PUS5 (Q6BNX8)
- Eremothecium gossypii (strain ATCC 10895 / CBS 109.51 / FGSC 9923 / NRRL Y-1056) (Yeast) (Ashbya gossypii): PUS5 (Q750S3)
- Kluyveromyces lactis (strain ATCC 8585 / CBS 2359 / DSM 70799 / NBRC 1267 / NRRL Y-1140 / WM37) (Yeast) (Candida sphaerica): PUS5 (Q6CQC4)
- Saccharomyces cerevisiae (strain ATCC 204508 / S288c) (Baker's yeast): PUS5 (Q06244)
